Correlations (Spearman) of biomass growth (biom) and lignin levels with transcript abundance of specific monolignol biosynthetic genes in a interspecific pseudo-backcross pedigree of Populus (family 52-124)
Lignin and Biomass: A Negative Correlation for Wood Formation and Lignin Content in Trees. Evandro Novaes, et al. Plant Physiol. 2010 Oct;154(2):555-561. PMC2949025, F2

Correlations (Spearman) of biomass growth (biom) and lignin levels with transcript abundance of specific monolignol biosynthetic genes in a interspecific pseudo-backcross pedigree of Populus (family 52-124). Analysis of lignin and microarrays estimates of relative abundance are from and . Each step of the pathway is shown with the specific genes known to be highly expressed in differentiating xylem in P. trichocarpa (). Abbreviations of the monolignol biosynthetic enzymes are as follows: PAL, Phe ammonia-lyase; C4H, cinnamate 4-hydroxylase; HCT, hydroxycinnamoyl-CoA shikimate/quinate hydroxycinnamoyl transferase; C3H, p-coumarate 3-hydroxylase; CCoAOMT, caffeoyl-CoA O-methyltransferase; CCR, cinnamoyl-CoA reductase; CAld5H, coniferaldehyde 5-hydroxylase; COMT, caffeate 3-O-methyltransferase.

Candidate Homo sapiens genes, from OCR of the figure and alias matching: CINN, COMT, CAD
